COLGALT2 (Homo sapiens): relations recorded in Comparative Toxicogenomics Database
This database curates links between chemicals and genes. Its gene-to-gene pairs are inferred by rule, often only because both genes are linked to the same chemical, so the cited papers may not show a direct effect.

COLGALT2 has its expression controlled by INS [PMID 28628672]; NOG [PMID 27188386].
COLGALT2 is affected by 2,3,7,8-tetrachlorodibenzodioxine [PMID 20106945, 21632981, 28213091]; 3-isobutyl-1-methyl-7H-xanthine [PMID 28628672]; 4,4'-sulfonyldiphenol [PMID 31601247]; Arsenic [PMID 25304211]; CGP 52608 [PMID 28238834]; N(alpha)-methyl-L-tryptophan [PMID 31054353]; N-methyl-4-phenylpyridinium [PMID 24810058]; T-2 toxin [PMID 34581912]; Vitamin E [PMID 19244175]; aflatoxin B1 [PMID 27153756]; all-trans-retinoic acid [PMID 21934132]; asbestos [PMID 28722770]; belinostat [PMID 26272509, 27188386]; benzo[a]pyrene [PMID 20106945, 21632981, 22228805, 27901495]; bis(2-ethylhexyl) phthalate [PMID 31163220]; bisphenol A [PMID 28628672]; bisphenol F [PMID 28628672]; carbamazepine [PMID 25979313]; copper(II) sulfate [PMID 19549813]; dexamethasone [PMID 28628672]; dorsomorphin [PMID 27188386]; entinostat [PMID 26272509, 27188386]; fulvestrant [PMID 31601247]; indometacin [PMID 28628672]; lead(0) [PMID 28903495].
COLGALT2 is affected by mercury dibromide [PMID 26272509, 27188386]; p-chloromercuribenzoic acid [PMID 26272509, 27188386]; panobinostat [PMID 26272509, 27188386]; paracetamol [PMID 29067470]; sunitinib [PMID 31533062]; trichostatin A [PMID 24935251]; triclosan [PMID 30510588]; tris(2-butoxyethyl) phosphate [PMID 29024780]; tunicamycin [PMID 29453283]; valproic acid [PMID 23179753, 24383497, 25979313, 26272509, 27188386].
COLGALT2 is in a complex with RORA.